Viral dsRNA:TLR3:TICAM1 Complex Activates TBK1

Organism: Gallus gallus
Source: Reactome R-GGA-434136

Parent pathway: IKK related kinases bound to dsRNA:TLR3:TICAM1 activate IRF3

TBK1 and IKK epsilon(IKKi) are described as essential regulators of pathogen-triggered IFN gene activation through the direct phosphorylation of IFN regulatory factors.
Embryonic fibroblast cells from TBK1-deficient mice show decreased IRF3 activation and IFN induction by poly IC, while IKKi-deficient cells show normal IRF3 activation. However, the activation of IRF3 is totally abolished in TBK1 and IKKi double-deficient cells, indicating that the functions of TBK1 and IKKi are redundant in mouse embryo fibroblast cells.[Hemmi et al 2004].
TBK1/IKKi interact with SIKE (Suppressor of IKK epsilon), which was shown to act as an inhibitor of TBK1/IKKi-mediated type I IFN production, but not NF-kB activation signaling[Huang J et al 2005].
PMID: 17599067, 15210742, 16281057, 14679297

Steps in order:

(1) TBK1 is recruited to the Viral dsRNA:TLR3:TICAM1 complex
Upon stimulation by pathogen-associated inflammatory signals, TANK-binding kinase 1 (TBK1) and inhibitor of kappaB kinase epsilon (IKKi, IKBKE) induce type I interferon expression and modulate nuclear factor kappa-B (NF-kappa-B) signaling (Fitzgerald KA et al. 2003; Hemmi H et al. 2004). The structural studies of TBK1 revealed a dimeric assembly which is mediated by several interfaces involving kinase domain (KD), a ubiquitin-like domain (ULD), and an alpha-helical scaffold dimerization domain (SDD) of TBK1 (Larabi A et al. 2013; Tu D et al. 2013). ULD of TBK1 (and IKBKE) was involved in the control of kinase activation, substrate presentation and downstream signaling (Ikeda F et al 2007; Tu D et al. 2013). An intact TBK1 dimer was a subject to K63-linked polyubiquitination on lysines 30 and 401 (Tu D et al. 2013). Activation of TBK1 rearranged the KD into an active conformation while maintaining the overall dimer conformation (Larabi A et al. 2013). The ubiquitination sites and dimer contacts are conserved in the close homolog IKBKE (Tu D et al. 2013). The activation of TBK1 and IKKi may occur through autophosphorylation or via activity of a distinct protein kinase (Clark et al. 2009). Other studies demonstrated an essential role of TRAF3 in the activation of TBK1 (Hacker et al 2006). TBK1 and IKBKE were found to interact with scaffold proteins TANK (TRAF family member associated NFkB activator), NAP1 (NAK-associated protein 1), SINTBAD (similar to NAP1 TBK1 adaptor) which connect TBK1/IKBKE to pathogen-activated signaling cascades (Pomerantz JL and Baltimore D 1999; Guo B and Cheng G 2007; Gatot JC et al. 2007; Ryzhakov G and Randow F 2007; Goncalves A et al. 2011).
Chicken TBK1 protein, confirmed by transcript evidedence, shows 86% amino acid sequence identity to its human ortholog.
Reaction: 2 TBK1(1-816) [cytosol] + 2 ATP [cytosol] + viral dsRNA : TLR3 : TICAM1 [endosome membrane] → 2 ADP [cytosol] + ds viral RNA : TLR3 : TICAM1 : TBK1 complex [endosome membrane]
Where:
  viral dsRNA : TLR3 : TICAM1 = complex of 2 TICAM1(1-735), viral dsRNA:TLR3
  viral dsRNA:TLR3 = complex of 2 TLR3(1-1011), IBV dsRNA intermediate form
  ds viral RNA : TLR3 : TICAM1 : TBK1 complex = complex of 2 TBK1(1-816), viral dsRNA : TLR3 : TICAM1
PMID: 23453972, 23453971, 17599067, 15210742, 10581243, 21931631, 16306937, 17568778, 19307177, 12692549, 17327220, 17823124
Follows, from another pathway: viral dsRNA : TRL3 recruits TICAM1 (in TLR3 cascade)
Followed by: step 2
Leads on, in another pathway, to: Phosphorylation of IRF3 by IKK epsilon(IKBKE) complexed with activated TLR3 (in Viral dsRNA:TLR3:TICAM1 Complex Activates IKBKE_CHICK)

(2) Phosphorylation of IRF3 by TBK1 complexed with activated TLR3
IRF-3 is activated by two step phosphorylation. IKK related kinases TBK1 and/or IKKi mediate the phosphorylation of the residues Ser386 and/or Ser385 (site1) and a cluster of serine/threonine residues between Ser396 and Ser405 (site 2) [Panne et al 2007]. Phosphorylation of residues in site 2 alleviates autoinhibition to allow interaction with CBP (CREB-binding protein) and facilitates phosphorylation at site 1. Phosphorylation at site 1 is required for IRF-3 dimerization.
All serine residues mentioned above were empirically defined for human IRF3. Multiple sequence alignment of human, mouse and chicken IRF3 by ClustalW showed similarity in the C-terminal domain and the following chicken residues are predicted to be involved in chicken IRF3 activation:
Ser463 and/or Ser464 (site 1, corresponding to human Ser385 and Ser386)
Ser474 and Ser476 (site2,corresponding to human Ser396 and Ser398 from the cluster of Ser396-Ser405)
Reaction: 3 ATP + IRF3(1-491) → 3 ADP + phosphorylated IRF3 {O-phospho-L-serine at 464, O-phospho-L-serine at 474, O-phospho-L-serine}
Takes place in: cytosol
Catalyst: ds viral RNA : TLR3 : TICAM1 : TBK1 complex [endosome membrane], protein serine/threonine kinase activity (active unit: TBK1(1-816)) (EC 2.7.11.-)
PMID: 14703513, 9463386, 19539094, 17526488
Follows, from another pathway: IKK epsilon is recruited to the Viral dsRNA:TLR3:TICAM1 complex (in Viral dsRNA:TLR3:TICAM1 Complex Activates IKBKE_CHICK)
Followed by: step 3

(3) Dimerization of Phospho-IRF3
Phosphorylation results in IRF-3 dimerization and removal of an autoinhibitory structure to allow interaction with the coactivators CBP/p300.
Reaction: 2 phosphorylated IRF3 {O-phospho-L-serine at 464, O-phospho-L-serine at 474, O-phospho-L-serine} → Phosphorylated IRF3 : IRF3 dimer
Takes place in: cytosol
Where:
  Phosphorylated IRF3 : IRF3 dimer = complex of 2 phosphorylated IRF3 {O-phospho-L-serine at 464, O-phospho-L-serine at 474, O-phospho-L-serine}
PMID: 14555995
Follows, from another pathway: Phosphorylation of IRF3 by IKK epsilon(IKBKE) complexed with activated TLR3 (in Viral dsRNA:TLR3:TICAM1 Complex Activates IKBKE_CHICK); Phosphorylation and release of IRF3 (in TRAF mediated activation of IRF)
Followed by: step 4

(4) Dimerized Phospho-IRF3 is Transported To The Nucleus
Phosphorylation and dimerization of IRF3 results in the cytoplasm-to-nucleus translocation of IRF-3, DNA binding, and increased transcriptional activation.
Reaction: Phosphorylated IRF3 : IRF3 dimer [cytosol] → Phosphorylated IRF3 : IRF3 [nucleoplasm]
Where:
  Phosphorylated IRF3 : IRF3 = complex of 2 phosphorylated IRF3 {O-phospho-L-serine at 463, O-phospho-L-serine at 464, O-phospho-L-serine at 474, O-phospho-L-serine}
PMID: 12692549

Participating genes (4): IRF3, TBK1, TICAM1, TLR3